BH4 synthesis
Novel Strategies to Ameliorate Radiation Injury: A Possible Role for Tetrahydrobiopterin. Maaike Berbée, et al. Curr Drug Targets. ;11(11):1366-1374. PMC3311028, F3

BH4 synthesis. BH4 is synthesized from GTP by a de novo pathway. The conversion of GTP to 7,8-dihydroneopterin triphosphate by GTPCH is the rate-limiting step of this pathway. The salvage pathway generates BH4 from its oxidized forms. The salvage pathway is also necessary to convert exogenous sepiapterin into BH4. GTPCH: GTP cyclohydrolase I; PTPS: 6-pyruvoyl-tetrahydropterin synthase; SR: sepiapterin reductase; DHFR: dihydrofolate reductase.
